YhcF - Clostridia-2
Clostridia-2, RegPrecise 3

Biological process: Multidrug resistance; Multidrug efflux
Regulator family: GntR/Others
Regulator type: Transcription factor
Genomes: Clostridium difficile 630 (10 genes); Clostridium bartlettii DSM 16795 (3 genes); Clostridium hiranonis DSM 13275 (10 genes)
Most common sites: ATTGTATTAACAACTTAATACAAT, AGTGTATTAATCGTATAATACACT, AGTGTACTATCGTATTAATACACT, ATTGTATTAATAAAATAATACAAT, ATTGTATTAAAGTATTAATACAGT, GGTGTACTACCATTATAATACAGT

Regulated gene orthologs, most conserved first:
- yhcG (ABC-type multidrug transport system, ATPase component): 3 of 3 genomes (CD1607, CLOBAR_01381, CLOHIR_00207)
- yhcI (ABC-type multidrug transport system, permease component): 3 of 3 genomes (CD1608, CLOBAR_01380, CLOHIR_00208)
- yhcF (Transcriptional regulator, GntR family): 3 of 3 genomes (CD1617, CLOBAR_01382, CLOHIR_00206)
- yhcF2 (Transcriptional regulator, GntR family): 2 of 3 genomes (CD1606, CLOHIR_00582)
- vanZ (Teicoplanin resistance protein): 2 of 3 genomes (CD1240, CLOHIR_00601)
